MNXR158952: Release of iboprofen acyl glucuronides into the portal blood

Reaction: H(+) (MNXM1) [side 1] + ADP (MNXM40333) [side 1] + Ibuprofen acyl glucuronide (MNXM744753) [side 2] + phosphate (MNXM9) [side 1] = ATP (MNXM3) [side 1] + Ibuprofen acyl glucuronide (MNXM744753) [side 1] + H2O (WATER) [side 1]
Mass and charge balanced. Transport between compartments.

The same reaction in each source database:
- BiGG IBUPGLUCtpvb (Release of iboprofen acyl glucuronides into the portal blood): ADP C10H12N5O10P2 [cytosol] + H+ [cytosol] + Phosphate [cytosol] + Ibuprofen acyl glucuronide [extracellular] = ATP C10H12N5O13P3 [cytosol] + H2O H2O [cytosol] + Ibuprofen acyl glucuronide [cytosol]
- VMH IBUPGLUCtpvb: Water [cytosol] + ATP [cytosol] + ibuprofen acyl glucuronide [cytosol] => h [cytosol] + ADP [cytosol] + hydrogenphosphate [cytosol] + ibuprofen acyl glucuronide [extracellular]
